MNXR149441: R06134

Reaction: NH4(+) + Carboxylic acid = Amide + H2O
Not balanced or not checked.
Compounds:
- NH4(+) (MNXM729302; chebi:28938), H4N, charge 1, SMILES [H][N+]([H])([H])[H]
- Carboxylic acid (MNXM739620; seedM:cpd00049), CHO2*, charge 0, SMILES [*]C(=O)O[H]
- Amide (MNXM94421; keggC:C00241), CH2NO*, charge 0, SMILES [*]C(N)=O
- H2O (WATER; mnx:WATER), H2O, charge 0, SMILES [H]O[H]
EC numbers: 3.5.1.1 (asparaginase); 3.5.1.12 (biotinidase); 3.5.1.19 (nicotinamidase); 3.5.1.2 (glutaminase); 3.5.1.20 (citrullinase); 3.5.1.29 (2-(acetamidomethylene)succinate hydrolase); 3.5.1.3 (omega-amidase); 3.5.1.30 (5-aminopentanamidase); 3.5.1.35 (D-glutaminase); 3.5.1.38 (glutamin-(asparagin-)ase); 3.5.1.4 (amidase); 3.5.1.42 (nicotinamide-nucleotide amidase); 3.5.1.43 (peptidyl-glutaminase); 3.5.1.44 (protein-glutamine glutaminase); 3.5.1.5 (urease); 3.5.1.6 (beta-ureidopropionase)

The same reaction in each source database:
- ModelSEED rxn07056 (R06134): H2O + Amide = NH3 + Carboxylic acid
